ZSCAN20 (zinc finger and SCAN domain containing 20)
Signalling relations curated in SPIKE. Organism: Homo sapiens.

- Interacts with: SNX9 (Y2H) [PMID 16189514]; SCAND1 (IP) [PMID 16189514]